MNXR195003: alpha-D-ribose 1-methylphosphonate 5-triphosphate synthase

Reaction: GTP (MNXM1103553) + methylphosphonate (MNXM19346) = alpha-D-ribose 1-methylphosphonate 5-triphosphate (MNXM13284) + guanine (MNXM733114)
Mass and charge balanced.
Compounds:
- GTP (MNXM1103553; chebi:37565), C10H12N5O14P3, charge -4, SMILES NC1=NC2=C(N=CN2[C@@H]2O[C@H](COP(=O)([O-])OP(=O)([O-])OP(=O)([O-])[O-])[C@@H](O)[C@H]2O)C(=O)N1
- methylphosphonate (MNXM19346; chebi:68684), CH4O3P, charge -1, SMILES [H]OP(=O)([O-])C([H])([H])[H]
- alpha-D-ribose 1-methylphosphonate 5-triphosphate (MNXM13284; chebi:68823), C6H11O16P4, charge -5, SMILES CP(=O)([O-])O[C@H]1O[C@H](COP(=O)([O-])OP(=O)([O-])OP(=O)([O-])[O-])[C@@H](O)[C@H]1O
- guanine (MNXM733114; chebi:16235), C5H5N5O, charge 0, SMILES NC1=NC2=C(N=CN2)C(=O)N1
EC numbers: 2.7.8.37 (alpha-D-ribose 1-methylphosphonate 5-triphosphate synthase)

The same reaction in each source database:
- SABIO-RK 15582: GTP + Methylphosphonate = Guanine + alpha-D-Ribose 1-methylphosphonate 5-triphosphate
